tPA stop
Mus musculus, Comparative Toxicogenomics Database, MeSH C115645

Interactions in context:
- [tPA stop results in decreased activity of PLAT protein] which results in decreased phosphorylation of and results in decreased activity of MAPK1 protein (PMID 19911010)
- [tPA stop results in decreased activity of PLAT protein] which results in decreased phosphorylation of and results in decreased activity of MAPK3 protein (PMID 19911010)
